Organism: Homo sapiens
Type: enzyme
EC: 4.1.1.-
General function: Involved in carboxy-lyase activity
Domains: Pyridoxal_deC (PF00282)

## Associated metabolites
Pyridoxal 5'-phosphate

## Gene Ontology
Function: pyridoxal phosphate binding; cofactor binding; carboxy-lyase activity; carbon-carbon lyase activity; lyase activity; binding; catalytic activity
Process: metabolic process; cellular metabolic process; organic acid metabolic process; oxoacid metabolic process; carboxylic acid metabolic process

## References
PMID 15489334, PMID 18669648, PMID 17081983, PMID 17525332, PMID 16964243, PMID 9039502

Protein: Pyridoxal-dependent decarboxylase domain-containing protein 1 (gene PDXDC1, UniProt Q6P996, HMDBP08970, locus 16p13.11)